Fatty acid biosynthesis in Hydrogenobaculum sp. (strain Y04AAS1)

Class: Lipid metabolism

Member: Acyl carrier protein, gene acpP (HY04AAS1_0510), UniProt B4U7T6
  Location: Cytoplasm
  Function: Carrier of the growing fatty acid chain in fatty acid biosynthesis.
  Evidence for the pathway: by sequence model
